ZNF76 (zinc finger protein 76)
Homo sapiens, CollecTRI2

Regulator class: DNA-binding transcription factor
Content: signed links from curated resources and from text mining of abstracts (ExTRI2); counts in brackets are statements of an increase or a decrease

Activated targets (4):
- NOS1 (nitric oxide synthase 1): ExTRI2; PMID 11960979
- PCYT1A (phosphate cytidylyltransferase 1A, choline): TRRUST; PMID 14702349
- TALDO1 (transaldolase 1): ExTRI2, TRRUST; PMID 14702349
- TCP1 (t-complex 1): GOA, SIGNOR, GEREDB (3 up, 0 down); PMID 10893243

Repressed targets (3):
- CDKN1A (cyclin dependent kinase inhibitor 1A): ExTRI2, TRRUST; PMID 15280358
- TP53 (tumor protein p53): ExTRI2; PMID 15280358
- TBP (TATA-box binding protein): GEREDB; PMID 15280358

Targets with no sign in the literature, given a positive sign by the database's default rules (1):
- TCP11 (t-complex 11): GEREDB; PMID 1427894
